Category: BPG-dependent PGAM
Organism: Homo sapiens
Source: UniProt family, subfamily

Members (5):
BPGM, PGAM1, PGAM2, PGAM4, PGAM5